adenosine 2'-phosphate + H2O = adenosine + phosphate
Rhea reaction RHEA:37343

Left side:
- adenosine 2'-phosphate [adenosine 2'-phosphate(2−)]: CHEBI:77740; formula C10H12N5O7P, charge -2; SMILES Nc1ncnc2c1ncn2[C@@H]1O[C@H](CO)[C@@H](O)[C@H]1OP(=O)([O-])[O-]
- H2O [water]: CHEBI:15377; formula H2O, charge 0; SMILES O
Right side:
- adenosine: CHEBI:16335; formula C10H13N5O4, charge 0; SMILES Nc1ncnc2c1ncn2[C@@H]1O[C@H](CO)[C@@H](O)[C@H]1O
- phosphate [hydrogenphosphate]: CHEBI:43474; formula HO4P, charge -2; SMILES O=P([O-])([O-])O
Reaction SMILES (left to right): NC1=C2\N=CN([C@@H]3O[C@H](CO)[C@@H](O)[C@H]3OP(=O)([O-])[O-])\C2=N\C=N\1.[H]O[H]>>NC1=C2N=CN([C@@H]3O[C@H](CO)[C@@H](O)[C@H]3O)C2=NC=N1.O=P([O-])([O-])O
Status: approved, chemically balanced.

Enzymes curated in Swiss-Prot (10 proteins, 8 organisms):
- Homo sapiens (Human): IMPA2, Inositol monophosphatase 2 (O14732; physiological direction left-to-right; experimental; PMID:17068342); IMPA1, Inositol monophosphatase 1 (P29218; physiological direction left-to-right; experimental; PMID:17068342)
- Methanocaldococcus jannaschii (strain ATCC 43067 / DSM 2661 / JAL-1 / JCM 10045 / NBRC 100440) (Methanococcus jannaschii): MJ0917, Bifunctional NADP phosphatase/NAD kinase (Q58327; physiological direction left-to-right; experimental; PMID:16192277)
- Bos taurus (Bovine): IMPA1, Inositol monophosphatase 1 (P20456; physiological direction left-to-right; by similarity)
- Mus musculus (Mouse): Impa1, Inositol monophosphatase 1 (O55023; physiological direction left-to-right; by similarity); Impa2, Inositol monophosphatase 2 (Q91UZ5; physiological direction left-to-right; by similarity)
- Pongo abelii (Sumatran orangutan) (Pongo pygmaeus abelii): IMPA1, Inositol monophosphatase 1 (Q5R4X0; physiological direction left-to-right; by similarity)
- Rattus norvegicus (Rat): Impa1, Inositol monophosphatase 1 (P97697; physiological direction left-to-right; by similarity)
- Sus scrofa (Pig): IMPA1, Inositol monophosphatase 1 (O77591; physiological direction left-to-right; by similarity)
- Xenopus laevis (African clawed frog): impa1, Inositol monophosphatase 1 (P29219; physiological direction left-to-right; by similarity)

Literature: PMID:5699060, PMID:16192277
